ATF6 (activating transcription factor 6)
Homo sapiens, TRRUST v2

Content: regulatory links found by sentence-based text mining and checked by hand

Activated targets (6):
- DNAJC3 (DnaJ heat shock protein family (Hsp40) member C3): PMID 12601012
- NR0B2 (nuclear receptor subfamily 0 group B member 2): PMID 18450959
- STARD4 (StAR related lipid transfer domain containing 4): PMID 16579971
- RTN3 (reticulon 3): PMID 17191123
- NUCB1 (nucleobindin 1): PMID 17686766
- WBP1 (WW domain binding protein 1): PMID 21841196

Repressed targets (2):
- MAFA (MAF bZIP transcription factor A): PMID 18450959
- PDX1 (pancreatic and duodenal homeobox 1): PMID 18450959

Targets, direction not stated (6):
- ATP2A2 (ATPase sarcoplasmic/endoplasmic reticulum Ca2+ transporting 2): PMID 11595740
- BGLAP (bone gamma-carboxyglutamate protein): PMID 22102412
- DDIT3 (DNA damage inducible transcript 3): PMID 17455323
- HSPA5 (heat shock protein family A (Hsp70) member 5): PMID 12713871
- SRF (serum response factor): PMID 9271374
- XBP1 (X-box binding protein 1): PMID 20003459, 24269637
